CYLD (cylindromatosis (turban tumor syndrome))
Signalling relations curated in SPIKE. Organism: Homo sapiens.

- Upstream: MIR181B1 inhibits (-) CYLD by mrna stability [Ma 2011, PMID 21502305] [Iliopoulos 2010, PMID 20797623]
- Downstream: CYLD inhibits (-) TRAF6 by deubiqitination [Kovalenko 2003, PMID 12917691]
- Downstream: CYLD inhibits (-) TRAF2 by deubiqitination [Kovalenko 2003, PMID 12917691]
- Downstream: CYLD inhibits (-) IKBKG by deubiqitination [Kovalenko 2003, PMID 12917691] [Hinz 2010, PMID 20932475]
- Interacts with: MAVS (IP) [PMID 18636086]; IKBKG [PMID 12917691]; TBK1 (IP) [PMID 18636086]; TUBA1A [PMID 19893491]; HDAC6 (IP) [PMID 19893491]; TRAF2 [PMID 12917691]; RIGI (IP) [PMID 18636086]; IKBKE (IP) [PMID 18636086]